Drug: Sorivudine (JAN/USAN/INN)
KEGG drug D01734
Also called: Bravavir (TN)

Properties
Formula: C11H13BrN2O6
Exact mass: 347.9957
Mol weight: 349.13

Efficacy
Antiviral, DNA polymerase inhibitor

Targets
Herpesvirus DNA polymerase

Pathways of the targets
Viral replication (ko03240)

Class
Antiviral
DG01890  Nucleoside reverse transcriptase inhibitor (NRTI)
DG03346  Zidovudine type antiviral

Classification
Drug groups > Antiviral > DG01890  Nucleoside reverse transcriptase inhibitor (NRTI) > DG03346  Zidovudine type antiviral
Antimicrobials > Antivirals > Genome replication inhibitor > Herpesvirus DNA polymerase inhibitor

Comment
Thymidine derivative
Zidovudine type

Cross-references
CAS: 77181-69-2
PubChem: 7848797
ChEBI: 32152
LigandBox: D01734
NIKKAJI: J242.999C
